Decrease of GABAergic interneurons leads to Decrease of synaptogenesis
Key event relationship 871, AOP-Wiki
Upstream event: Decrease of GABAergic interneurons
Downstream event: Decrease of synaptogenesis

Taxa (evidence): human (high), rat (high), mouse (high), Xenopus laevis (moderate)
Life stages: During brain development (high)
Sex: Mixed (high)

Part of:
- Inhibition of Na+/I- symporter (NIS) leads to learning and memory impairment (AOP 54)

Description:
Early in cortical development, the GABAergic interneurons have been found to contribute to key aspects of the brain development. A precise balance between excitatory and inhibitory synapses in cortical neurons is crucial for the formation and maturation of the neuronal connections and eventually the proper neural circuitry function. In the cerebral cortex, the young neurons first receive GABAergic depolarizing inputs before forming any synapses (Owens et al., 1999; Tyzio et al., 1999; Hennou et al., 2002), and thus the GABAergic system is believed to be the initial regulator of synaptogenesis. Indeed, initial depolarizing GABAergic transmission is required for the formation of the glutamatergic synapses and is therefore responsible for the regulation of the balance between excitation and inhibition in the developing cortex (Wang and Kriegstein, 2009; Owens et al., 1999; Tyzio et al., 1999; Hennou et al., 2002; Ben-Ari, 2006). Nascent GABAergic synapses contain both presynaptic and postsynaptic elements, and produce synaptic transmission (Ahmari and Smith, 2002). GABAA receptors form clusters before presynaptic terminals emerge (Scotti and Reuter, 2001), and this clustering occur in the absence of scaffolding proteins and GABA release (Scotti and Reuter, 2001; Christie et al., 2002). Also, during maturation, GABAA receptors become selectively clustered across from terminals that release the neurotransmitter GABA (Craig et al., 1994; Swanwick et al., 2006).

Biological plausibility:
Early in the development of the neocortex, GABAergic interneurons play a role in the formation of spontaneous synchronized activity, which has a fundamental role in the activation of glutamatergic synapses, the synchronization of synaptogenesis and the establishment of long–range cortico-cortical connections (Voigt et al., 2001; 2005). Increasing evidence suggests that GABAergic signaling is the main regulator of this early neuronal activity, as it is established before the glutamatergic one in the neocortex (Wang and Kriegstein, 2009; Owens et al., 1999; Tyzio et al., 1999; Hennou et al., 2002; Ben-Ari, 2006). Despite the fact that GABA is the main inhibitory neurotransmitter in the adult CNS, it exerts depolarizing actions in the immature brain (Ben-Ari et al., 2007), caused by the low levels of Cl- concentration in the post-synaptic cells (Rivera et al., 1999; Ehrlich et al., 1999). K-Cl co-transporter 2 (KCC2) is the main Cl- efflux mechanism with a developmentally-regulated expression profile in the brain and it is therefore thought to be the regulator of GABA signalling during early neuronal development. The effects of KCC2 on the levels of [Cl-]I in immature neurons and the subsequent effects on the shift of the GABA signaling has been extensively studied during the last decades:
• Existing data indicate that KCC2 expressed by GABA neurons is sufficient to shift from the depolarizing and excitatory period of GABA during cortical neuron development (Lee et al., 2005; Chudotvorova et al., 2005) and to effectively decrease the [Cl-]I in immature rat neurons (Chudotvorova et al., 2005).
• Transcriptional repression of KCC2 in rat cortical neurons delayed the GABA switch corresponding to significant changes of [Cl-]I in the same neurons (Yeo et al., 2009).
Several studies focused on the effects of GABA signaling on synaptogenesis and they all had convergent results leading to a strong biological plausibility of this KER.
• Too early shift of GABA-induced excitation-to-inhibition not only affects synaptic integration, but it also results in deficient circuitry development (Wang and Kriegstein, 2008). This has been demonstrated in rodents and mammals cortical neurons in culture.
• Premature GABA switch has also morphological effects in cortical neurons, as it has been shown to drive in fewer and shorter dendrites with defective effects in synaptic formation (Cancedda et al., 2007).
• In the dentate gyrus of the adult hippocampus, newborn granule cells are tonically activated by ambient GABA before being sequentially innervated by GABA- and glutamate-mediated synaptic inputs. GABA initially exerts an excitatory action on newborn neurons owing to their high cytoplasmic Cl- ion content (Ge et al., 2006).
• An early hyperpolarizing shift in Cl− reversal potential, by premature expression of KCC2, has been shown to increase the ratio of inhibitory-to-excitatory inputs both in Xenopus tectal neurons and rat cortical neurons in vitro (Chudotvorova et al., 2005; Akerman and Cline, 2006).
The mechanistic details of this relationship are not entirely known, but the most possible mechanism entails a functional relationship between GABA and NMDA receptor activation (Wang and Kriegstein, 2008; Cserép et al., 2012). Cortical neurons begin to express functional NMDA receptors when they migrate to the cortical plate, but these initial glutamatergic synapses are “silent” because of the Mg2+ block of NMDA receptors at the resting membrane potential (LoTurco et al., 1991; Akerman and Cline, 2006). GABAergic depolarization can facilitate relief of this voltage-dependent Mg2+ block and allow Ca2+ entry to initiate intracellular signalling cascades (Leinekugel et al., 1997). This mechanism suggests that the initial depolarizing GABAergic transmission is required for the formation of the glutamatergic synapses and is therefore responsible for the regulation of the balance between excitation and inhibition in the developing cortex (Wang and Kriegstein, 2009).

Empirical evidence:
The correlation between the GABA function and synaptogenesis has been mainly studied through the developmental modifications of intracellular Cl- gradient and the subsequent GABA switch. In all available cases, this is performed by disturbing KCC2 or NKCC1 expression with genetic or mechanical manipulations of the neuronal models.
The temporal concordance of GABA shift and synaptogenesis is extensively reviewed by Ben-Ari et al., 2007 and 2012. It is widely accepted that the first spontaneous synaptic activity in the cortex is driven by the GABA-mediated depolarization and it is necessary for the subsequent synapse formation in the brain. Furthermore, the absence of T3 in cultures of cortical GABAergic interneurons can delay the typical developmental KCC2 up-regulation and subsequently the GABA shift, with a profound decrease in the number of synapses (Westerholz et al., 2010; 2013).
- Westerholz et al., 2013 This study showed that in rat T3-deficient cultures of cortical GABAergic PV+ interneurons, the number of synaptic boutons (presynaptic terminals containing the presynaptic marker synaptophysin) was reduced, an effect that was abolished after exogenous BDNF application.
- López-Espíndola et al., 2014: Human brain sections from MCT8-deficient subjects (30th gestational week male fetus and an 11-year-old boy) were studied in comparison with relevant healthy control brain tissues. The MCT8-deficient fetal cerebral cortex showed 50% reduction of TH (i.e., T4, T3, and rT3), while T3 and T4 levels were normal in the liver. This TH deficiency in the brain produced an expected increase in type 2 deiodinase and decrease in type 3 deiodinase mRNA expression. Also, MCT8-deficient fetus showed a delay in cortical and cerebellar development and myelination, loss of parvalbumin (marker of GABAergic interneurons) expression, abnormal calbindin-D28k content, impaired axonal maturation (impaired synaptogenesis), and diminished biochemical differentiation of Purkinje cells. The 11-year-old boy displayed altered cerebellar structure, deficient myelination, deficient synaptophysin (presynaptic marker of synapse) and parvalbumin expression and abnormal calbindin-D28k expression.
Possible indirect KERs (not created due to limited evidence)
- Fisher et al., (2013), recently published a quantitative biologically-based dose-response model (BBDR) for iodine deficiency in the rat. In particular, HPT axis adaptations to dietary iodide intake in euthyroid (4.1-39 µg iodide/day) and iodide-deficient (0.31 and 1.2 µg iodide/day) conditions were evaluated. In rat pups that were iodide deficient during gestation and lactation, decreases in serum T4 levels were associated with declines in TH levels in the fetal brain. A 15% reduction in cortical T4 in the fetal brain was sufficient to induce permanent reductions in synaptic function in adults, confirming that even modest developmental TH disruption can cause synaptic dysfunctions also in hippocampal region (critical for learning and memory) of the adult brain (Gilbert et al., 2013). These data support indirect KER between decrease TH level in the brain and decreased synaptogenesis.
In regards to toxicological studies, bisphenol A (BPA), an environmental toxicant known to inhibit NIS-mediated iodide uptake (Wu Y et al., 2016), has also been found to delay and decrease both KCC2 expression and the developmental Cl- shift (Yeo et al., 2013):
- Yeo et al., 2013 In primary rat cortical neurons and primary human cortical neurons (obtained from human fetal brain tissue specimens), 100 nM BPA caused decrease of KCC2 mRNA expression (≥ 25% decrease in rat cells at 4-5 DIV, ~ 70% decrease in human cells at 10 DIV) and attenuated [Cl−]i shift in migrating cortical inhibitory precursor neurons. These data support indirect KER between NIS inhibition and GABAergic interneuron alteration.
These findings also concur with studies in other brain areas, such as the auditory brainstem and the hippocampus (Friauf et al., 2008; Hadjab-Lallemend et al., 2010), supporting correlation between KCC2 expression and GABA presence in the brain, and their implication in synaptogenesis.

Uncertainties and inconsistencies:
In vivo evidence for the role of GABA in synaptogenesis is controversial. Ji et al., 1999 have shown that in GAD65/67-deficient mice, in which the production of GABA was reduced to less than 5%, the development of brain morphology until birth was normal. These mice die at birth and therefore synaptogenesis and circuit development could not be controlled, however no morphological defects were detected in the neocortex, cerebellum and hippocampus of these animals by the time of their death. The authors of this study suggested that GABA may not be crucial for development. However, functional changes were not assessed in this study. One hypothesis is that glutamate, glycine and taurine could compensate for the lack of GABA (LoTurco et al., 1995; Flint et al., 1998).
In KCC2 knock out mice, apart from lung atelectasis, no other obvious histological changes in the brain were observed in neonatal mice (Hubner et al., 2001). Moreover, these mice died at birth, before the GABA switch takes place, and neuronal electrical activity or synaptogenesis were not evaluated.
Additionally, after premature expression of KCC2 transporter an increase of the excitatory synapses was observed, but the glutamatergic synapses were not affected (Chudotvorova et al., 2005), as in the case of NKCC1 knock out mice (Wang and Kriegstein, 2008). These contradictory results reveal the complexity of the developmental brain and suggest that many different mechanisms are involved in the regulation of the temporal profile of the two main neuronal co-transporters, namely the KNCC1 and KCC2. However, in all cases the importance of Cl- homeostasis in the developmental cortex and its correlation with the proper synapse formation is demonstrated.

Quantitative understanding:
There is a lack of studies directly linking alteration of GABAergic interneurons (morphology and function) with quantitative analyses of synaptogenesis modifications, and therefore no robust quantitative information can be provided.

Taxonomic applicability:
Most of the available studies have been performed in rodent models and human cortical neurons, referenced in the "Biological plausibility" section.
The relationship between KCC2 function and GABA signalling has been also demonstrated in the retinotectal circuit of Xenopus (Akerman and Cline, 2006).

References:
Ahmari SE, Smith SJ. (2002). Knowing a nascent synapse when you see it. Neuron. 34:333–336.
Akerman CJ, Cline HT. (2006). Depolarizing GABAergic conductances regulate the balance of excitation to inhibition in the developing retinotectal circuit in vivo. J Neurosci 26: 5117–5130.
Ben-Ari Y. (2006). Basic developmental rules and their implications for epilepsy in the immature brain. Epileptic Disord. Jun; 8(2):91-102.
Ben Ari Y, Gaiarsa JL, Tyzio R, Khazipov R. (2007). GABA: a pioneer transmitter that excites immature neurons and generates primitive oscillations. Physiol Rev 87:1215–84.
Ben-Ari Y, Khalilov I, Kahle KT, Cherubini E. (2012). The GABA excitatory/inhibitory shift in brain maturation and neurological disorders. Neuroscientist. 18(5):467-486.
Cancedda L, Fiumelli H, Chen K, Poo MM. (2007). Excitatory GABA action is essential for morphological maturation of cortical neurons in vivo. J Neurosci 27: 5224–5235.
Chudotvorova I, Ivanov A, Rama S, Hubner CA, Pellegrino C, Ben-Ari Y, Medina I. (2005). Early expression of KCC2 in rat hippocampal cultures augments expression of functional GABA synapses. J Physiol 566: 671–679.
Christie SB, Miralles CP, De Blas AL. GABAergic innervation organizes synaptic and extrasynaptic GABAA receptor clustering in cultured hippocampal neurons. J Neurosci. 2002;22:684–697.
Craig AM, Blackstone CD, Huganir RL, Banker G. Selective clustering of glutamate and gamma-aminobutyric acid receptors opposite terminals releasing the corresponding neurotransmitters. Proc Natl Acad Sci U S A. 1994;91:12373–12377.
Cserép C, Szabadits E, Szőnyi A, Watanabe M, Freund TF, Nyiri G. (2012). NMDA receptors in GABAergic synapses during postnatal development. PLoS One. 7(5):e37753.
Ehrlich I, Lohrke S, Friauf E. (1999). Shift from depolarizing to hyperpolarizing glycine action in rat auditory neurones is due to age-dependent Cl- regulation. J Physiol. 1:121-137.
Fisher JW, Li S, Crofton K, Zoeller RT, McLanahan ED, Lumen A, Gilbert ME. (2013). Evaluation of iodide deficiency in the lactating rat and pup using a biologically based dose-response model. Toxicol Sci. 132(1):75-86.
Flint AC, Liu X, Kriegstein AR. (1998). Nonsynaptic glycine receptor activation during early neocortical development. Neuron 20: 43–53.
Friauf E, Wenz M, Oberhofer M, Nothwang HG, Balakrishnan V, Knipper M, Löhrke S. (2008). Hypothyroidism impairs chloride homeostasis and onset οφ inhibitory neurotransmission in developing auditory brainstem and hippocampal neurons. Eur J Neurosci 28:2371-2380.
Ge S, Goh EL, Sailor KA, Kitabatake Y, Ming GL, Song H. (2006). GABA regulates synaptic integration of newly generated neurons in the adult brain. Nature 43: 589–593.
Gilbert ME, Hedge JM, Valentin-Blasini L, Blount BC, Kannan K, Tietge J, Zoeller RT, Crofton KM, Jarrett JM, Fisher JW (2013) An animal model of marginal iodine deficiency during development: the thyroid axis and neurodevelopmental outcome. Toxicol Sci 132:177-195.
Hadjab-Lallemend S, Wallis K, van Hogerlinden M, Dudazy S, Nordström K, Vennström B, Fisahn A. (2010). A mutant thyroid hormone receptor alpha1 alters hippocampal circuitry and reduces seizure susceptibility in mice. Neuropharmacol 58(7):1130-9.
Hennou S, Khalilov I, Diabira D, Ben-Ari Y, Gozlan H. (2002). Early sequential formation of functional GABAA and glutamatergic synapses on CA1 interneurons of the rat foetal hippocampus. Eur J Neurosci 16: 197–208.
Hübner CA, Stein V, Hermans-Borgmeyer I, Meyer T, Ballanyi K, Jentsch TJ. (2001). Disruption of KCC2 reveals an essential role of K-Cl cotransport already in early synaptic inhibition. Neuron. 30:515-524.
Ji F, Kanbara N, Obata K. (1999). GABA and histogenesis in fetal and neonatal mouse brain lacking both the isoforms of glutamic acid decarboxylase. Neurosci Res 33: 187–194.
Lee H, Chen CX, Liu YJ, Aizenman E, Kandler K. (2005). KCC2 expression in immature rat cortical neurons is sufficient to switch the polarity of GABA responses. Eur J Neurosci. 21: 2593-2599.
Leinekugel X, Medina I, Khalilov I, Ben-Ari Y, Khazipov R. (1997). Ca2+ oscillations mediated by the synergistic excitatory actions of GABAA and NMDA receptors in the neonatal hippocampus. Neuron 18: 243–255.
López-Espíndola D, Morales-Bastos C, Grijota-Martínez C, Liao XH, Lev D, Sugo E, Verge CF, Refetoff S, Bernal J, Guadaño-Ferraz A. (2014). Mutations of the thyroid hormone transporter MCT8 cause prenatal brain damage and persistent hypomyelination. J Clin Endocrinol Metab. Dec;99(12):E2799-804.
LoTurco JJ, Blanton MG. Kriegstein AR (1991). Initial expression and endogenous activation of NMDA channels in early neocortical development. J Neurosci 11: 792–799.
LoTurco JJ, Owens DF, Heath MJ, Davis MB, Kriegstein AR. (1995). GABA and glutamate depolarize cortical progenitor cells and inhibit DNA synthesis. Neuron 15: 1287–1298.
Owens DF, Liu X, Kriegstein AR. (1999). Changing properties of GABAA receptor-mediated signalling during early neocortical development. J Neurophysiol 82: 570–583.
Rivera C, Voipio J, Payne JA, Ruusuvuori E, Lahtinen H, Lamsa K, Pirvola U, Saarma M, Kaila K. (1999). The K/Cl co-transporter KCC2 renders GABA hyperpolarizing during neuronal maturation. Nature 397: 251–255.
Scotti AL, Reuter H. Synaptic and extrasynaptic gamma -aminobutyric acid type A receptor clusters in rat hippocampal cultures during development. Proc Natl Acad Sci U S A. 2001;98:3489–3494.
Swanwick CC, Murthy NR, Mtchedlishvili Z, Sieghart W, Kapur J. Development of gamma-aminobutyric acidergic synapses in cultured hippocampal neurons. J Comp Neurol. 2006 Apr 10;495(5):497-510
Tyzio R, Represa A, Jorquera I, Ben-Ari Y, Gozlan H, Aniksztejn L. (1999). The establishment of GABAergic and glutamatergic synapses on CA1 pyramidal neurons is sequential and correlates with the development of the apical dendrite. J Neurosci 19: 10372–10382.
Voigt T, Opitz T, De Lima AD. (2001). Synchronous oscillatory activity in immature cortical network is driven by GABAergic preplate neurons. J Neurosci 21: 8895–8905.
Voigt T,Opitz T, deLima AD. (2005). Activation of early silent synapses by spontaneous synchronous network activity limits the range of neocortical connections. J. Neurosci. 25: 4605–4615.
Wang DD, Kriegstein AR. (2008). GABA regulates excitatory synapse formation in the neocortex via NMDA receptor activation. J Neurosci 28: 5547–5558.
Wang DD, Kriegstein AR. (2009). Defining the role of GABA in cortical development. J Physiol. 587:1873-1879.
Westerholz S, de Lima AD, Voigt T. (2010). Regulation of early spontaneous network activity and GABAergic neurons development by thyroid hormone. Neuroscience 168: 573–589.
Westerholz S, de Lima AD, Voigt T. (2013). Thyroid hormone-dependent development of early cortical networks: temporal specificity and the contribution of trkB and mTOR pathways. Front Cell Neurosci 7:121.
Wu Y, Beland FA1, Fang JL. (2016). Effect of triclosan, triclocarban, 2,2',4,4'-tetrabromodiphenyl ether, and bisphenol A on the iodide uptake, thyroid peroxidase activity, and expression of genes involved in thyroid hormone synthesis. Toxicol In Vitro. Apr;32:310-9.
Yeo M, Berglund K, Augustine G, Liedtke W. (2009). Novel repression of Kcc2 transcription by REST-RE-1 controls developmental switch in neuronal chloride. J Neurosci 29:14652–14662.
Yeo M, Berglund K, Hanna M, Guo JU, Kittur J, Torres MD, Abramowitz J, Busciglio J, Gao Y, Birnbaumer L, Liedtke WB. (2013). Bisphenol A delays the perinatal chloride shift in cortical neurons by epigenetic effects on the Kcc2 promoter. Proc Natl Acad Sci U S A. 110(11):4315-20.